Organism: Homo sapiens

Regulation collected from pathway and interaction resources:
- Signalling regulators without a cited paper, each inhibits [this gene product]: CIT, MAF, MYB [Wang]
- Signalling regulators without a cited paper, each activates [this gene product]: ETS1, FGF2, IFNG, IL1B, IL4 [Wang]
- MYB (Transcriptional activator Myb) induces transcription of [this gene product] [ExTRI, GEREDB, JASPAR, RegNetwork, TRED, TRRUST, DoRothEA confidence A; PMID 10477683, 7721782, 9419419, 9566892, 9786929]
- ETS1 (Protein C-ets-1) induces transcription of [this gene product] [ExTRI, NTNU.Curated, RegNetwork, TFactS, TRED, TRRD, TRRUST, DoRothEA confidence A; PMID 14507917, 9786929]
- MAF (Transcription factor Maf) induces transcription of [this gene product] [ExTRI, GEREDB, Pavlidis2021; PMID 17897790, 9566892]
- AR (Androgen receptor) regulates transcription of [this gene product] [HTRIdb; PMID 20610535]
- ETS2 (Protein C-ets-2) induces transcription of [this gene product] [ExTRI, RegNetwork, TFactS, TRED, TRRD, TRRUST, DoRothEA confidence A; PMID 14507917]
- HNF1A (Hepatocyte nuclear factor 1-alpha) induces transcription of [this gene product] [ExTRI, NTNU.Curated; PMID 7908650]
- IRX1 (Iroquois-class homeodomain protein IRX-1) induces transcription of [this gene product] [SIGNOR; PMID 20440264]
- Binding partners, no direction known: [this gene product] [BioGRID, HINT, HPRD; PMID 22932899, 18495788, 28393915, 29170370, 31650956, 33109610, 35304871]

Intercellular roles and location: cell surface, cell surface enzyme, cell surface ligand, cell surface peptidase, extracellular, intracellular, ligand, plasma membrane, plasma membrane transmembrane, receptor, transmembrane, transmembrane predicted

Target: ANPEP
Identifier: P15144
Protein name: Aminopeptidase N